Escherichia coli gene expression data from an anaerobic to aerobic transition (Gene expression omnibus id GDS2364) superimposed on a pathway collage
The BioCyc collection of microbial genomes and metabolic pathways. Peter D Karp, et al. Brief Bioinform. 2019 Jul;20(4):1085-1093. PMC6781571, F3

Escherichia coli gene expression data from an anaerobic to aerobic transition (Gene expression omnibus id GDS2364) superimposed on a pathway collage. Each horizontal row of squares indicates the expression levels of one gene across the four oxygen levels depicted, where the leftmost square is anaerobic and the rightmost square is the highest oxygen concentration. Blue and purple indicate low expression, gray indicates intermediate expression and orange indicates high expression.
